Reactions and enzymes of one metabolic pathway
1. D-galactonate = 2-dehydro-3-deoxy-D-galactonate + H2O
   enzyme: gluconate/galactonate dehydratase (EC 4.2.1.140); gluconate dehydratase (EC 4.2.1.39); galactonate dehydratase (EC 4.2.1.6) [Escherichia coli K-12 dgoD]
   note: natural substrates
   ids: KEGG R03033; MetaCyc GALACTONDEHYDRAT-RXN; SABIO-RK 2882; BRENDA BR3401
2. ATP + 2-dehydro-3-deoxy-D-galactonate = ADP + 2-dehydro-3-deoxy-6-phospho-D-galactonate
   enzyme: 2-dehydro-3-deoxyglucono/galactono-kinase (EC 2.7.1.178); 2-dehydro-3-deoxygalactonokinase (EC 2.7.1.58) [Escherichia coli K-12 dgoK]
   note: natural substrates
   ids: KEGG R03387; MetaCyc DEHYDDEOXGALACTKIN-RXN; BRENDA BR47788
3. 2-dehydro-3-deoxy-6-phospho-D-galactonate = pyruvate + D-glyceraldehyde 3-phosphate
   enzyme: 2-dehydro-3-deoxy-phosphogluconate aldolase (EC 4.1.2.14) [Escherichia coli K-12 eda; Bacillus subtilis subsp. subtilis str. 168 kdgA]; 2-dehydro-3-deoxy-6-phosphogalactonate aldolase (EC 4.1.2.21) [Escherichia coli K-12 dgoA]; 2-dehydro-3-deoxy-phosphogluconate/2-dehydro-3-deoxy-6-phosphogalactonate aldolase (EC 4.1.2.55)
   note: natural substrates
   ids: KEGG R01064; MetaCyc DEHYDDEOXPHOSGALACT-ALDOL-RXN; BRENDA BR353
Gene names in square brackets are Swiss-Prot proteins with that EC number.

Pathway: D-galactonate degradation (MetaCyc pathway; reactions matched in BKMS-react)